CPT2 downregulation adapts HCC to lipid-rich environment and promotes carcinogenesis via acylcarnitine accumulation in obesity
CPT2 downregulation adapts HCC to lipid-rich environment and promotes carcinogenesis via acylcarnitine accumulation in obesity. Naoto Fujiwara, et al. Gut. 2018 Aug;67(8):1493-1504. PMC6039238, F4

(A) Concentration of β-hydroxybutyrate in NT and HCC tissues obtained from DEN-injected, ND- or HFD-fed mice, and liver tissues obtained from age-matched ND-fed control mice measured using the β-hydroxybutyrate assay kit. Data are the means ± SEM (n = 6 per group); *p < 0.05. (B) CE-MS analyses of NT and HCC tissues obtained from DEN-injected, ND- or HFD-fed, 8-month-old mice (ND-NT, n = 3; ND-HCC, n = 3; HFD-NT, n = 3; HFD-HCC, n = 4). Representative metabolites in the glycolytic pathway and TCA cycle are shown; *p < 0.05 vs. ND-NT tissues, †p < 0.05 vs. HFD-NT tissues.
